Curated chemical-gene interactions, Comparative Toxicogenomics Database
Organism: Mus musculus

The compound results in decreased activity of protein:
- Gsr (PMID 15831208)
- Nat2 (PMID 19248797)

Interactions in context:
- AGT protein modified form results in increased abundance of the compound (PMID 12606818)
- the compound inhibits the reaction [Potassium Chloride results in increased phosphorylation of CREB1 protein] (PMID 20128810)
- GPX1 gene mutant form results in increased abundance of the compound (PMID 24296279)
- GPX1 protein affects the susceptibility to the compound (PMID 16636302)
- [GPX1 protein co-treated with SOD1 protein] affects the susceptibility to the compound (PMID 16636302)
- hydroquinone inhibits the reaction [the compound results in decreased activity of GSR protein] (PMID 15831208)
- Quercetin inhibits the reaction [the compound results in decreased activity of GSR protein] (PMID 15831208)
- [the compound results in decreased activity of NAT2 protein] which results in decreased acetylation of Aminosalicylic Acid (PMID 19248797)
- [Ozone results in increased expression of NOS2 protein] which results in increased chemical synthesis of the compound (PMID 11919077)
- SOD1 protein results in decreased abundance of the compound (PMID 21443684)
- SOD2 protein affects the susceptibility to [alatrofloxacin results in increased abundance of the compound] (PMID 20655887)
- [Streptozocin results in decreased activity of SOD3 protein] which results in increased chemical synthesis of the compound (PMID 23884884)

Effects on cell and tissue processes:
- botulinum toxin type C inhibits the reaction [the compound results in increased apoptotic process], in Cerebellum, Neurons, Cells, Cultured (PMID 9240406)
- FeCl tetrakis-2-(triethyleneglycolmonomethylether)pyridylporphyrin inhibits the reaction [the compound results in increased apoptotic process], in Thymocytes, Cells, Cultured (PMID 12477967)
- the compound results in increased apoptotic process, in Cerebellum, Neurons, Cells, Cultured (PMID 9240406)
- the compound results in increased apoptotic process, in Thymocytes, Cells, Cultured (PMID 12477967)
- Tetanus Toxin inhibits the reaction [the compound results in increased apoptotic process], in Cerebellum, Neurons, Cells, Cultured (PMID 9240406)
- the compound results in increased cellular detoxification of hydrogen peroxide, in Embryo, Mammalian, Fibroblasts (PMID 22308036)
- FeCl tetrakis-2-(triethyleneglycolmonomethylether)pyridylporphyrin inhibits the reaction [the compound results in decreased cellular metabolic process], in Thymocytes, Cells, Cultured (PMID 12477967)
- the compound results in decreased cellular metabolic process, in Cerebral Cortex, Endothelial Cells, Cell Line, Transformed (PMID 19330446)
- the compound results in decreased cellular metabolic process, in Neurons, Cell Line, Tumor (PMID 19330446)
- the compound results in decreased cellular metabolic process, in Thymocytes, Cells, Cultured (PMID 12477967)
- [Diacetyl results in increased detection of oxidative stress] which results in increased abundance of the compound, in Liver (PMID 37399938)
- botulinum toxin type C inhibits the reaction [the compound results in increased monoatomic ion transport], in Cerebellum, Neurons, Cells, Cultured (PMID 9240406)
- Dizocilpine Maleate inhibits the reaction [the compound results in increased monoatomic ion transport], in Cerebellum, Neurons, Cells, Cultured (PMID 9240406)
- Magnesium inhibits the reaction [the compound results in increased monoatomic ion transport], in Cerebellum, Neurons, Cells, Cultured (PMID 9240406)
- the compound results in increased monoatomic ion transport, in Cerebellum, Neurons, Cells, Cultured (PMID 9240406)
- Tetanus Toxin inhibits the reaction [the compound results in increased monoatomic ion transport], in Cerebellum, Neurons, Cells, Cultured (PMID 9240406)
- FeCl tetrakis-2-(triethyleneglycolmonomethylether)pyridylporphyrin inhibits the reaction [the compound results in increased necrotic cell death], in Thymocytes, Cells, Cultured (PMID 12477967)
- the compound results in increased necrotic cell death, in Thymocytes, Cells, Cultured (PMID 12477967)
- [Acetaminophen results in increased chemical synthesis of the compound] which results in increased peptidyl-tyrosine modification, in Liver (PMID 27002509)
- MitoTEMPO inhibits the reaction [[Acetaminophen results in increased chemical synthesis of the compound] which results in increased peptidyl-tyrosine modification], in Liver (PMID 27002509)
- [the compound results in increased abundance of Reactive Nitrogen Species] which results in increased peptidyl-tyrosine modification, in RAW 264.7 Cells (PMID 29175419)
- the compound results in increased peptidyl-tyrosine modification, in Epidermis, Cell Line (PMID 30038268)
- the compound results in increased peptidyl-tyrosine modification, in Cell-Free System (PMID 30038268)
- the compound results in increased peptidyl-tyrosine modification, in Thymocytes (PMID 11744336)
- [the compound results in increased peptidyl-tyrosine modification] which results in increased abundance of 3-nitrotyrosine, in Thymocytes (PMID 11744336)
- [the compound results in increased peptidyl-tyrosine modification] which results in increased metabolism of and results in decreased activity of POLG protein, in Epidermis, Cell Line (PMID 30038268)
- [the compound results in increased peptidyl-tyrosine modification] which results in increased metabolism of and results in decreased activity of POLG protein, in Cell-Free System (PMID 30038268)
- TEMPO inhibits the reaction [[Acetaminophen results in increased chemical synthesis of the compound] which results in increased peptidyl-tyrosine modification], in Liver (PMID 27002509)
- the compound results in increased positive regulation of apoptotic process, in Heart Ventricles, Mesenchymal Stem Cells, Cells, Cultured (PMID 21113057)
- [Acetaminophen results in increased positive regulation of JNK cascade] which results in increased chemical synthesis of the compound, in Mitochondria, Liver (PMID 33290831)
- N-(oxo-5,6-dihydrophenanthridin-2-yl)-N,N-dimethylacetamide hydrochloride inhibits the reaction [the compound results in increased positive regulation of NAD+ ADP-ribosyltransferase activity], in Macrophages, Cell Line, Tumor (PMID 12006805)
- N-(oxo-5,6-dihydrophenanthridin-2-yl)-N,N-dimethylacetamide hydrochloride inhibits the reaction [[the compound results in increased positive regulation of NAD+ ADP-ribosyltransferase activity] which results in increased abundance of Poly Adenosine Diphosphate Ribose], in Macrophages, Cell Line, Tumor (PMID 12006805)
- the compound results in increased positive regulation of NAD+ ADP-ribosyltransferase activity, in Macrophages, Cell Line, Tumor (PMID 12006805)
- [the compound results in increased positive regulation of NAD+ ADP-ribosyltransferase activity] which results in increased abundance of Poly Adenosine Diphosphate Ribose, in Macrophages, Cell Line, Tumor (PMID 12006805)
- phenanthridone analog inhibits the reaction [the compound results in increased positive regulation of NAD+ ADP-ribosyltransferase activity], in Macrophages, Cell Line, Tumor (PMID 12006805)
- phenanthridone analog inhibits the reaction [[the compound results in increased positive regulation of NAD+ ADP-ribosyltransferase activity] which results in increased abundance of Poly Adenosine Diphosphate Ribose], in Macrophages, Cell Line, Tumor (PMID 12006805)
- phenanthridone inhibits the reaction [the compound results in increased positive regulation of NAD+ ADP-ribosyltransferase activity], in Macrophages, Cell Line, Tumor (PMID 12006805)
- phenanthridone inhibits the reaction [[the compound results in increased positive regulation of NAD+ ADP-ribosyltransferase activity] which results in increased abundance of Poly Adenosine Diphosphate Ribose], in Macrophages, Cell Line, Tumor (PMID 12006805)
- 3-aminobenzamide analog inhibits the reaction [the compound results in increased positive regulation of necrotic cell death], in Thymocytes, Cells, Cultured (PMID 12006805)
- N-(oxo-5,6-dihydrophenanthridin-2-yl)-N,N-dimethylacetamide hydrochloride inhibits the reaction [the compound results in increased positive regulation of necrotic cell death], in Thymocytes, Cells, Cultured (PMID 12006805)
- the compound results in increased positive regulation of necrotic cell death, in Heart Ventricles, Myocytes, Cardiac, Cells, Cultured (PMID 21113057)
- the compound results in increased positive regulation of necrotic cell death, in Heart Ventricles, Mesenchymal Stem Cells, Cells, Cultured (PMID 21113057)
- the compound results in increased positive regulation of necrotic cell death, in Thymocytes, Cells, Cultured (PMID 12006805)
- [the compound results in increased positive regulation of necrotic cell death] which results in increased secretion of HMGB1 protein, in Heart Ventricles, Myocytes, Cardiac, Cells, Cultured (PMID 21113057)
- [the compound results in increased positive regulation of necrotic cell death] which results in increased secretion of HMGB1 protein, in Heart Ventricles, Mesenchymal Stem Cells, Cells, Cultured (PMID 21113057)
- [the compound results in increased positive regulation of necrotic cell death] which results in increased secretion of TNNI3 protein, in Heart Ventricles, Myocytes, Cardiac, Cells, Cultured (PMID 21113057)
- phenanthridone analog inhibits the reaction [the compound results in increased positive regulation of necrotic cell death], in Thymocytes, Cells, Cultured (PMID 12006805)
- phenanthridone inhibits the reaction [the compound results in increased positive regulation of necrotic cell death], in Thymocytes, Cells, Cultured (PMID 12006805)
- benzyloxycarbonylleucyl-leucyl-leucine aldehyde inhibits the reaction [the compound results in increased proteolysis], in Embryo, Mammalian, Fibroblasts (PMID 22308036)
- lactacystin inhibits the reaction [the compound results in increased proteolysis], in Embryo, Mammalian, Fibroblasts (PMID 22308036)
- the compound results in increased proteolysis, in Embryo, Mammalian, Fibroblasts (PMID 22308036)
- [lipopolysaccharide, Escherichia coli O111 B4 results in increased reactive nitrogen species metabolic process] which results in increased abundance of the compound, in Adrenal Glands (PMID 27052214)
- Resveratrol inhibits the reaction [[lipopolysaccharide, Escherichia coli O111 B4 results in increased reactive nitrogen species metabolic process] which results in increased abundance of the compound], in Adrenal Glands (PMID 27052214)

Compound: Peroxynitrous Acid (MeSH D030421)
